Zfhx4: innate immunity interactions
Curated in InnateDB. Organism: Mus musculus.

- Zfhx4 interacts with Irf8 (physical association; Zfhx4 dna). chromatin immunoprecipitation array, macrophage, ascites, PMID 21731497